Curated chemical-gene interactions, Comparative Toxicogenomics Database
Organism: organism not stated

The compound results in decreased activity of protein:
- FOLH1B (PMID 19887067)

Compound: 2-(3-mercaptopropyl)pentanedioic acid (MeSH C474576)
